Category: Pachyonychia Congenita
Organism: Homo sapiens
Source: DisGeNet, disease

Members (4):
KRT16, KRT17, KRT6A, KRT6B